NPR2 (SGD:S000000788)
Organism: Saccharomyces cerevisiae S288C
Type: Gene Ontology causal activity model

Annotated activities:
- NPR2 acts in negative regulation of TORC1 signaling [PMID 23716719]
- NPR2 has no recorded molecular function [GO_REF:0000015]
- NPR2 acts in regulation of autophagosome assembly [PMID 21900499]
- NPR2 acts in proline transport [PMID 7867803]
- NPR2 acts in urea transport [PMID 7867803]
- NPR2 acts in negative regulation of TORC1 signaling (part of cellular response to nitrogen starvation) [PMID 25046117]
- NPR2 acts in response to xenobiotic stimulus [PMID 12869630]
- NPR2 acts in negative regulation of TORC1 signaling (part of cellular response to amino acid starvation) [PMID 19521502]
- NPR2 acts in positive regulation of autophagy (part of cellular response to nitrogen starvation) [PMID 25046117]
Other statements:
- NPR2 (part of GATOR1 complex) [PMID 21900499]
- NPR2 (part of Seh1-associated complex) [PMID 21454883]